HOXB6
Organism: Homo sapiens
Identifier: P17509
Protein name: Homeobox protein Hox-B6

Regulation collected from pathway and interaction resources:
1. CSNK2B (Casein kinase II subunit beta) acts on HOXB6 [HPRD, HPRD-phos, PhosphoSite, SIGNOR, iPTMnet, phosphoELM; PMID 10327653, 19413330, 19664994]
2. ATM (Serine-protein kinase ATM) acts on HOXB6 [SPIKE; PMID 17525332]
3. AR (Androgen receptor) regulates transcription of HOXB6 [HTRIdb; PMID 20610535]
4. Phosphorylation at Ser214 by CSNK2B [HPRD, KEA, PhosphoSite, SIGNOR, phosphoELM; PMID 10327653, 19413330, 19664994]
5. Binding partners, no direction known: CLK3 [HuRI, IntAct; PMID 25416956, 32296183]; CREBBP [HINT, HPRD; PMID 11585930, 15269212]; KRT15 [HPRD, SPIKE; PMID 16189514]; PKNOX1 [HPRD, SPIKE; PMID 10906782, 7729685, 16189514]; PLSCR1 [HPRD, SPIKE; PMID 16189514, 16713569]; SAT1 [HPRD, SPIKE; PMID 16189514]

Intercellular roles and location: intracellular